alloin
Rattus norvegicus, Comparative Toxicogenomics Database, MeSH C006457

Interactions in context:
- alloin inhibits the reaction [Thioacetamide results in increased expression of AQP4 mRNA] (PMID 30380640)
- alloin inhibits the reaction [Thioacetamide results in increased expression of GFAP protein] (PMID 30380640)
- alloin inhibits the reaction [Thioacetamide results in decreased expression of KCNJ10 mRNA] (PMID 30380640)

Effects on cell and tissue processes:
- alloin inhibits the reaction [Thioacetamide affects ammonium homeostasis], in Serum (PMID 30380640)
- alloin inhibits the reaction [Thioacetamide results in increased positive regulation of cell size], in Liver, Ependymoglial Cells, Cell Body (PMID 30380640)
